Type: complex
Organism: Homo sapiens

Targets:
- [this complex] up-regulates the activity of SNTB1 by binding. PMID 29681515

Regulator: MAPK12/CARM1
Identifier: SIGNOR-C218
Members: MAPK12, CARM1